JCHAIN: pathway-derived functional interactions
Reactome functional interaction network. Organism: Homo sapiens.

JCHAIN is acted on by [expression control] CEBPB, SPI1.
JCHAIN is functionally linked, without direction, to [same complex, shared input] FCAMR.
JCHAIN is functionally linked, without direction, to [same complex] AMBP, IGHA1, IGHA2, IGHV, IGHV1-2, IGHV1-46, IGHV1-69, IGHV2-5, IGHV2-70, IGHV3-11, IGHV3-13, IGHV3-23, IGHV3-30, IGHV3-33, IGHV3-48, IGHV3-53, IGHV3-7, IGHV3-9, IGHV4-34, IGHV4-39, IGHV4-59, IGHV7-81, IGKC, IGKV1-12, IGKV1-16, IGKV1-17, IGKV1-33, IGKV1-39, IGKV1-5, IGKV1D-12, IGKV1D-16, IGKV2-29, IGKV2-30, IGKV2D-28, IGKV2D-30, IGKV2D-40, IGKV3-11, IGKV3-15, IGKV3-20, IGKV3D-20, IGKV4-1, IGKV5-2, IGLC1, IGLC2, IGLC3, IGLC6, IGLC7, IGLV, IGLV1-40, IGLV1-44, IGLV1-47, IGLV1-51, IGLV2-11, IGLV2-14, IGLV2-23, IGLV2-8, IGLV3-1, IGLV3-19, IGLV3-21, IGLV3-25, IGLV3-27, IGLV6-57, IGLV7-43, V1-11, V1-13, V1-16, V1-20, V1-3, V1-5, V1-7, V1-9, V2-11, V2-15, V2-17, V2-19, V2-8, V3-2, V3-3, V3-4, V4-1, V4-2, V4-6, V5-1, V5-4, V5-6.